iAM_Pv461: Methionine Metabolism
Organism: Plasmodium vivax Sal-1
3 reactions and 3 genes.
The model file names no subsystems; reactions are grouped by the subsystem or pathway that their identifiers have in BiGG, VMH, KEGG or MetaCyc, so a group may be only a fragment of its pathway.

1. Methionine adenosyltransferase (METAT), EC 2.5.1.6
   ATP + H2O + L-Methionine => S-Adenosyl-L-methionine + Phosphate + Diphosphate  (cytosol)
   Genes: PVX_099525

2. Homocysteine S-methyltransferase (HCYSMT), EC 2.1.1.10
   S-Adenosyl-L-methionine + L-Homocysteine => S-Adenosyl-L-homocysteine + H+ + L-Methionine  (cytosol)
   Genes: PVX_100640

3. Adenosylhomocysteinase (AHCi), EC 3.3.1.1
   S-Adenosyl-L-homocysteine + H2O => Adenosine + L-Homocysteine  (cytosol)
   Genes: PVX_080200